L-lysine biosynthesis via AAA pathway in Debaryomyces hansenii (strain ATCC 36239 / CBS 767 / BCRC 21394 / JCM 1990 / NBRC 0083 / IGC 2968) (Yeast) (Torulaspora hansenii)

Class: Amino-acid biosynthesis

Sub-pathway: L-alpha-aminoadipate from 2-oxoglutarate
Step 3 of 5: Homoaconitase, mitochondrial, gene LYS4 (DEHA2F07238g), UniProt Q6BM98, EC 4.2.1.36
  (2R,3S)-homoisocitrate = cis-homoaconitate + H2O [RHEA:15485]
  Cofactors: [4Fe-4S] cluster
  Location: Mitochondrion
  Function: Catalyzes the reversible hydration of cis-homoaconitate to (2R,3S)-homoisocitrate, a step in the alpha-aminoadipate pathway for lysine biosynthesis.
